4-methyl-N1-(3-phenylpropyl)benzene-1,2-diamine
Rattus norvegicus, Comparative Toxicogenomics Database, MeSH C549066

Interactions in context:
- 4-methyl-N1-(3-phenylpropyl)benzene-1,2-diamine inhibits the reaction [Lipopolysaccharides results in increased activity of MMP2 protein] (PMID 21247645)
